Pathway: urea degradation
Organism: Acinetobacter baumannii (strain ACICU)

Class: Nitrogen metabolism

Sub-pathway: CO(2) and NH(3) from urea (urease route)
Step 1 of 1: Urease subunit gamma, gene ureA (ACICU_00972), UniProt B2HVR8, EC 3.5.1.5
  urea + 2 H2O + H(+) = hydrogencarbonate + 2 NH4(+) [RHEA:20557]
  Location: Cytoplasm
  Evidence for the pathway: by sequence model
Step 1 of 1: Urease subunit beta, gene ureB (ACICU_00973), UniProt B2HVR9, EC 3.5.1.5
  urea + 2 H2O + H(+) = hydrogencarbonate + 2 NH4(+) [RHEA:20557]
  Location: Cytoplasm
  Evidence for the pathway: by sequence model
